Ortholog: 6-hydroxyhexanoate dehydrogenase
KEGG ortholog K19961
Symbol: chnD
EC: 1.1.1.258

Reactions catalysed:
- 6-Hydroxyhexanoic acid + NAD+ <=> Adipate semialdehyde + NADH + H+ (R05283)

Pathways:
- Caprolactam degradation (map00930)
- Degradation of aromatic compounds (map01220)

Functional classification:
- Enzymes > 1. Oxidoreductases > 1.1  Acting on the CH-OH group of donors > 1.1.1  With NAD+ or NADP+ as acceptor > 1.1.1.258  6-hydroxyhexanoate dehydrogenase

Cross-references:
- COG: COG1064
- GO: 0018463

References:
- Iwaki H et al. Identification of a transcriptional activator (ChnR) and a 6-oxohexanoate dehydrogenase (ChnE) in the cyclohexanol catabolic pathway in Acinetobacter sp. Strain NCIMB 9871 and localization of the genes that encode them. Appl Environ Microbiol 65:5158-62 (1999) doi:10.1128/AEM.65.11.5158-5162.1999
